MNXR136165: ECA polymerization (Ecoli)

Reaction: Enterobacterial common antigen polysaccharide (Ecoli) (MNXM11492) + di-trans,octa-cis-undecaprenyl diphosphate (MNXM1364683) = alpha-D-FucNAc4-(1->4)-beta-D-ManNAcA-(1->4)-D-GlcNAc-undecaprenyl diphosphate (MNXM1363916)
Not balanced or not checked.
Compounds:
- Enterobacterial common antigen polysaccharide (Ecoli) (MNXM11492; biggM:eca_EC)
- di-trans,octa-cis-undecaprenyl diphosphate (MNXM1364683; chebi:58405), C55H89O7P2, charge -3, SMILES CC(C)=CCC/C(C)=C/CC/C(C)=C/CC/C(C)=C\CC/C(C)=C\CC/C(C)=C\CC/C(C)=C\CC/C(C)=C\CC/C(C)=C\CC/C(C)=C\CC/C(C)=C\COP(=O)([O-])OP(=O)([O-])[O-]
- alpha-D-FucNAc4-(1->4)-beta-D-ManNAcA-(1->4)-D-GlcNAc-undecaprenyl diphosphate (MNXM1363916; chebi:61496), C79H126N3O22P2, charge -3, SMILES CC(=O)N[C@@H]1[C@H](O[C@H]2[C@H](O)[C@@H](NC(C)=O)[C@@H](OP(=O)([O-])OP(=O)([O-])OC/C=C(/C)CC/C=C(/C)CC/C=C(/C)CC/C=C(/C)CC/C=C(/C)CC/C=C(/C)CC/C=C(/C)CC/C=C(/C)CC/C=C(\C)CC/C=C(\C)CCC=C(C)C)O[C@@H]2CO)O[C@H](C(=O)[O-])[C@@H](O[C@H]2O[C@H](C)[C@H](NC(C)=O)[C@H](O)[C@H]2O)[C@@H]1O

The same reaction in each source database:
- ModelSEED rxn10078 (ECA polymerization (Ecoli); ECAP_EC): Undecaprenyl-diphospho N-acetylglucosamine-N-acetylmannosaminuronate-N-acetamido-4,6-dideoxy-D-galactose = Bactoprenyl diphosphate + Enterobacterial common antigen polysaccharide (Ecoli)
